How MDA-7/IL-24 regulates toxic autophagy in cancer cells leading to cell death
Recent insights into apoptosis and toxic autophagy: The roles of MDA-7/IL-24, a multidimensional anti-cancer therapeutic. Luni Emdad, et al. Semin Cancer Biol. ;66:140-154. PMC7009777, F3

MDA-7/IL-24 regulates autophagy mediated through ER stress and ceramide production. MDA-7/IL-24 first interacts with its receptors which leads to a downstream signaling pathway mediated by reactive oxygen species (ROS). ROS regulates DICER and through this molecule MDA-7/IL-24 downregulates miR-221, which in turn upregulates Beclin-1 to induce toxic autophagy leading to cell death. The transition of protective to toxic autophagy is explained by the cleavage of ATG5 by Calpain, which is also mediated by ROS induced from MDA-7/IL-24 treatment.

Automatic matches of the figure's words to Homo sapiens gene names (unchecked): IL24, IL22, IL17B, IL20, DICER1, MIR221, BECN1, ATG5
